4-HO-MET
Homo sapiens, Comparative Toxicogenomics Database, MeSH C000656253

4-HO-MET results in decreased activity of protein:
- KCNH2 (PMID 31706004)
